MNXR186042: reaction in the MetaNetX namespace

Reaction: N-hydroxyhistamine (MNXM1100792) + a 2,3-dihydroxybenzoylmethyloxazolinyl-[L-threonyl-carrier protein] (MNXM743866) = pre-acinetobactin (MNXM40130) + ACP (MNXM740696)
Not balanced or not checked.
Compounds:
- N-hydroxyhistamine (MNXM1100792; chebi:196952), C5H9N3O, charge 0, SMILES ONCCC1=CNC=N1
- a 2,3-dihydroxybenzoylmethyloxazolinyl-[L-threonyl-carrier protein] (MNXM743866; metacycM:DHB-methyloxazolinyl-BasB), C25H34N4O12PS*2, charge -1, SMILES [*]N[C@@H](COP(=O)([O-])OCC(C)(C)[C@@H](O)C(=O)NCCC(=O)NCCSC(=O)[C@H]1N=C(C2=CC=CC(O)=C2O)O[C@@H]1C)C([*])=O
- pre-acinetobactin (MNXM40130; metacycM:CPD-9989), C16H18N4O5, charge 0, SMILES C[C@H]1OC(C2=CC=CC(O)=C2O)=N[C@@H]1C(=O)N(O)CCC1=CNC=N1
- ACP (MNXM740696; seedM:cpd11493)

The same reaction in each source database:
- ModelSEED rxn44995: N-hydroxyhistamine + DHB-methyloxazolinyl-BasB = ACP + acinetobactin
